Reaction: Linoleoyl-ACP (n-C18 2ACP) (MNXM146580) + O2 (MNXM735438) + NADPH (MNXM738702) = G-linolenoilACP (MNXM147472) + NADP(+) (MNXM5) + 2 H2O (WATER)
Not balanced or not checked.
Compounds:
- Linoleoyl-ACP (n-C18 2ACP) (MNXM146580; biggM:octe_9_12_ACP)
- O2 (MNXM735438; chebi:15379), O2, charge 0, SMILES O=O
- NADPH (MNXM738702; chebi:57783), C21H26N7O17P3, charge -4, SMILES NC(=O)C1=CN([C@@H]2O[C@H](COP(=O)([O-])OP(=O)([O-])OC[C@H]3O[C@@H](N4C=NC5=C4N=CN=C5N)[C@H](OP(=O)([O-])[O-])[C@@H]3O)[C@@H](O)[C@H]2O)C=CC1
- G-linolenoilACP (MNXM147472; biggM:octe_6_9_12_ACP)
- NADP(+) (MNXM5; chebi:58349), C21H25N7O17P3, charge -3, SMILES NC(=O)C1=CC=C[N+]([C@@H]2O[C@H](COP(=O)([O-])OP(=O)([O-])OC[C@H]3O[C@@H](N4C=NC5=C4N=CN=C5N)[C@H](OP(=O)([O-])[O-])[C@@H]3O)[C@@H](O)[C@H]2O)=C1
- H2O (WATER; mnx:WATER), H2O, charge 0, SMILES [H]O[H]

The same reaction in each source database:
- BiGG: 2 H2O H2O + Nicotinamide adenine dinucleotide phosphate + G-linolenoilACP = H+ + Nicotinamide adenine dinucleotide phosphate - reduced + O2 O2 + Linoleoyl-ACP (n-C18 2ACP)

Names: Delta-6 desaturase

Source identifiers: BiGG DES2_6B
MetaNetX MNXR155727
